MIBiG BGC0001127: jagaricin

Organism: Janthinobacterium agaricidamnosum (NCBI taxon 55508)
Biosynthetic class: NRPS, Type I
Locus: HE967328.2
Annotation: completeness unknown, quality questionable.

Compounds
jagaricin: C56H84N12O16, 1180.6128 Da; SMILES CCCCCCCCCCC[C@H](O)CC(N/C(C(N[C@H](C(N[C@H]([C@@H](O)C)C(N[C@H](CC1=CC=C(O)C=C1)C(N/C(C(N[C@H](CCC(N)=O)C(NC2)=O)=O)=C/C)=O)=O)=O)[C@@H](C)OC([C@@H](CC3=CN=CN3)NC([C@@H](NC2=O)[C@H](C)O)=O)=O)=O)=C\C)=O; bioactivity: antifungal; database ids pubchem:102192082

Genes, in cluster order
CCM43853.1 (310 aa, + strand): bacterial regulatory, Fis family protein. predicted role: regulatory
mug (CCM43854.1; 193 aa, - strand): G/U mismatch-specific DNA glycosylase
CCM43855.1 (347 aa, - strand): SPFH domain / Band 7 family protein
CCJ67643.1 (539 aa, - strand): cyclic peptide transporter; siderophore ABC transporter. predicted role: transport
CCM43856.1 (59 aa, - strand): putative membrane protein
CCM43857.1 (173 aa, + strand): GTPase domain-containing protein
mbtH (CCJ67644.1; 77 aa, + strand): MbtH. predicted role: biosynthetic, additional
jagA (CCJ67645.1; 1623 aa, + strand): JagA. predicted role: biosynthetic; domain order Condensation_Starter - AMP-binding - PCP - Condensation_DCL - PCP
jagB (CCJ67646.1; 2920 aa, + strand): JagB. predicted role: biosynthetic; domain order Condensation_LCL - AMP-binding - PCP - Epimerization - Condensation_DCL - AMP-binding - PCP - Epimerization
jagC (CCJ67647.1; 3647 aa, + strand): JagC. predicted role: biosynthetic; domain order Condensation_DCL - AMP-binding - PCP - Condensation_DCL - AMP-binding - PCP - Epimerization - Condensation_DCL - AMP-binding - PCP
jagD (CCJ67648.1; 2926 aa, + strand): JagD. predicted role: biosynthetic; domain order Condensation_LCL - Condensation_LCL - AMP-binding - PCP - Condensation_LCL - AMP-binding - PCP - Thioesterase
dctA (CCJ67649.1; 430 aa, - strand): C4-dicarboxylate transporter DctA. predicted role: transport
CCM43858.1 (430 aa, - strand): amidase family protein. predicted role: biosynthetic, additional
CCM43859.1 (241 aa, + strand): bacterial regulator helix-turn-hlix, LysR family protein. predicted role: regulatory
CCM43860.1 (346 aa, - strand): bifunvtional NMN adenylyltransferase/Nudix hydrolase. predicted role: biosynthetic, additional; domains CTP_transf_like

Assembly line
Modules named Unk have no recorded position, so they may be out of order or listed twice.
Module Unk01 on jagA (NRPS type1): adenylation selecting threonine [Structure-based inference; Homology]
Module Unk02 on jagB (NRPS type1): adenylation selecting threonine [Structure-based inference [PMID 23161559]]
Module Unk03 on jagB (NRPS type1): adenylation selecting tyrosine [Structure-based inference [PMID 23161559]]
Module Unk04 on jagC (NRPS type1): adenylation selecting threonine [Structure-based inference; Homology]
Module Unk05 on jagC (NRPS type1): adenylation selecting glutamine [Structure-based inference [PMID 23161559]]
Module Unk06 on jagC (NRPS type1): adenylation selecting glycine [Structure-based inference [PMID 23161559]]
Module Unk07 on jagD (NRPS type1): adenylation selecting allo-threonine [Structure-based inference [PMID 23161559]]
Module Unk08 on jagD (NRPS type1): adenylation selecting histidine [Structure-based inference [PMID 23161559]]

References: PMID 23161559